SYTL2 (Homo sapiens): relations recorded in Comparative Toxicogenomics Database
This database curates links between chemicals and genes. Its gene-to-gene pairs are inferred by rule, often only because both genes are linked to the same chemical, so the cited papers may not show a direct effect.

SYTL2 has its expression controlled by EGF [PMID 24758408]; INS [PMID 28628672]; NOG [PMID 27188386]; TGFB1 [PMID 30165855].
SYTL2 is affected by 17beta-estradiol [PMID 24758408, 30165855]; 2,3,7,8-tetrachlorodibenzodioxine [PMID 21570461, 22298810, 34747641]; 3-isobutyl-1-methyl-7H-xanthine [PMID 28628672]; 4,4'-sulfonyldiphenol [PMID 25912373, 31601247]; 5-fluorouracil [PMID 16510598]; Aflatoxin B2 alpha [PMID 30157460]; Arsenic [PMID 32525701]; BKM120 [PMID 36139627]; CGP 52608 [PMID 28238834]; Enterolactone [PMID 19167446]; FR900359 [PMID 37730182]; Lactic Acid [PMID 30851411]; Resveratrol [PMID 19167446]; aflatoxin B1 [PMID 27153756]; all-trans-retinoic acid [PMID 23830798]; aristolochic acid A [PMID 33212167]; benzo[a]pyrene [PMID 19770486, 22228805, 22316170, 27901495, 32234424, 34015484]; bis(2-ethylhexyl) phthalate [PMID 31163220]; bisphenol A [PMID 28628672]; carbamazepine [PMID 25979313]; coumestrol [PMID 19167446]; crocidolite asbestos [PMID 29523930]; cyclosporin A [PMID 27989131]; cytarabine [PMID 21198554]; dexamethasone [PMID 28628672].
SYTL2 is affected by dioxygen [PMID 26516004]; diuron [PMID 35967413]; dorsomorphin [PMID 27188386]; entinostat [PMID 26272509, 27188386]; fulvestrant [PMID 31601247]; hydrogen peroxide [PMID 20044591]; indometacin [PMID 28628672]; methylarsonous acid [PMID 23487506]; methylmercury chloride [PMID 23179753, 26272509, 27188386, 28001369]; nickel sulfate [PMID 22714537]; panobinostat [PMID 27188386]; paracetamol [PMID 22230336]; perfluorohexanesulfonic acid [PMID 25812627]; perfluorononanoic acid [PMID 25812627]; perfluorooctane-1-sulfonic acid [PMID 25812627]; perfluorooctanoic acid [PMID 25812627]; propanal [PMID 26079696]; sodium arsenite [PMID 29301061, 34032870, 36209798]; sotorasib [PMID 36139627]; sunitinib [PMID 31533062]; temozolomide [PMID 31758290]; trametinib [PMID 36139627]; trichostatin A [PMID 24935251, 26272509, 27188386]; triclosan [PMID 30510588]; tungsten molecular entity [PMID 28666766].
SYTL2 is affected by valproic acid [PMID 23179753, 24383497, 26272509, 27188386, 28001369]; zoledronic acid [PMID 24714768].
SYTL2 is in a complex with RORA.